Novel Insights into the Prognosis and Immunological Value of the SLC35A (Solute Carrier 35A) Family Genes in Human Breast Cancer
Novel Insights into the Prognosis and Immunological Value of the SLC35A (Solute Carrier 35A) Family Genes in Human Breast Cancer. Hoang Dang Khoa Ta, et al. Biomedicines. 2021 Dec;9(12):1804. PMC8698499, F12

List of co-expressed genes with Solute carrier 35A2 (SLC35A2) co-expressed in BRCA database was analyzed using a MetaCore enrichment pathway analysis. The strategy was to compile lists of the top 10% expressed genes from both the METABRIC (2000 genes) and Pan-Cancer (1800 genes) prior to overlapping them to create a total gene list of 1201. The gene list was taken from TCGA Pan-Cancer Atlas and METABRIC BRCA patient databases while the pathway list was organized by the −log[p-value]. When doing the biological process analysis, the route “Cell cycle_Involvement of APC in cell cycle regulation” was at the top of the list.

Possible Homo sapiens genes, matched automatically to the figure's text: APC, ATR, ATM, XBP1, RASSF1, CDC20, BUB3, MADD, PLK1, SKP2, CDC14A, PART1, CDC25A, CDC6
